EC 5.1.1.14: nocardicin-A epimerase

Class: Isomerases (EC 5.-.-.-) > Racemases and epimerases (EC 5.1.-.-) > Acting on amino acids and derivatives (EC 5.1.1.-)
Reaction catalysed:
- isonocardicin C = nocardicin C
- isonocardicin A = nocardicin A
Rhea reactions: isonocardicin A = nocardicin A (RHEA:22792); isonocardicin C = nocardicin C (RHEA:42132)
Comments:
- The enzyme, characterized from the bacterium Nocardia uniformis, is involved in the biosynthesis of the monolactam antibiotic nocardicin A.
- It catalyzes the epimerization of the amino group at position 9' from (S) configuration to (R).
- The enzyme can act on both isonocardicin A and isonocardicin C, but the in vivo substrate appears to be the latter.
Cofactors recorded on its proteins: pyridoxal 5'-phosphate (1)
Pathways recorded on its proteins:
- Antibiotic biosynthesis (1)

Swiss-Prot proteins (1 in 1 organisms):
- Nocardia uniformis subsp. tsuyamanensis: nocJ (Q5J1R2)
